AMPK activates DAPK2 to promote autophagy
AMPK activates DAPK2 to promote autophagy. Ruth Shiloh, et al. Oncotarget. 2018 Aug 3;9(60):31570-31571. PMC6114974, Figure 1

AMPK is activated in response to metabolic stress, phosphorylates DAPK2 on Ser289 and elevates its catalytic activity. DAPK2 phosphorylates Beclin-1 on Thr119, causing dissociation of its inhibitor BCL-XL and promoting autophagy induction.

Possible Homo sapiens genes, matched automatically to the figure's text: PRKAA1, PRKAG2, PRKAG3, PRKAG1, PRKAA2, PRKAB1, PRKAB2, PIK3C3, DAPK2, PIK3R4, BCL2L1, ATG14
